Organism: Homo sapiens
Source: CollecTRI2
Regulator class: DNA-binding transcription factor
Content: signed links from curated resources and from text mining of abstracts (ExTRI2); counts in brackets are statements of an increase or a decrease

Activated targets (10):
- COL2A1 (collagen type II alpha 1 chain): ExTRI2 (2 up, 0 down); PMID 21346191
- IL6 (interleukin 6): ExTRI2 (22 up, 3 down); PMID 32302067, 34633095, 23676272, 38044094, 31875623, 28379390, 28168301, 27671645 and 7 more
- IDO1 (indoleamine 2,3-dioxygenase 1): ExTRI2 (2 up, 0 down); PMID 34158281, 34006522
- IL17A (interleukin 17A): ExTRI2; PMID 29244194
- SERPINE1 (serpin family E member 1): ExTRI2; PMID 38044094
- IFNG (interferon gamma): ExTRI2 (2 up, 0 down); PMID 27671645
- TNFRSF4 (TNF receptor superfamily member 4): ExTRI2 (5 up, 2 down); PMID 29244194, 33424253, 31867000, 29701145
- STAT3 (signal transducer and activator of transcription 3): ExTRI2 (8 up, 0 down); PMID 28379390, 27022145, 27671645, 29701145, 29244194, 31867000, 35725649
- CCL2 (C-C motif chemokine ligand 2): ExTRI2 (2 up, 0 down); PMID 34006522, 34158281
- TBX21 (T-box transcription factor 21): ExTRI2; PMID 28379390, 29701145, 31867000

Repressed targets (2):
- GAL (galanin and GMAP prepropeptide): ExTRI2; PMID 15941852
- PPARG (peroxisome proliferator activated receptor gamma): ExTRI2; PMID 31289228

Targets with no sign in the literature, given a positive sign by the database's default rules (1):
- IL23A (interleukin 23 subunit alpha): ExTRI2; PMID 33424253

Regulator: ARID5A (AT-rich interaction domain 5A)
